Caption: Functional annotations of AS events. (A) A KEGG enrichment analysis of the genes that were significantly related to overall survival. The AS events, such as ES, AP, RI, and ME, were the top 4 AS events that showed significant correlation with genes related to overall survival prognoses. (B) The KEGG enrichment results for the AS genes with the highest values for gene significance. AS events are closed linked to various biological functions. The results indicated that the ES and ME events are involved in complex pathway interactions, such as those related to nuclear, cancer, and immune cell pathways, among others.
Paper: Identification of prognostic alternative splicing events in sarcoma. Hongshuai Li, et al. Sci Rep. 2021;11:14949. PMC8298452, F4
Pathway figure: Identification of prognostic alternative splicing events in sarcoma
